Bazzani2012 - Genome scale networks of P.falciparum and human hepatocyte (BioModels MODEL1206070000) (part 9 of 9)

Organism: Homo sapiens; Plasmodium falciparum
Publication: PMID 22937810
Annotated as: GO:0040008

Bazzani2012 - Genome scale networks of P.falciparum and human hepatocyte
This model is described in the article:
Network-based assessment of the selectivity of metabolic drug targets in Plasmodium falciparum with respect to human liver metabolism.
Bazzani S, Hoppe A, Holzhütter HG.
BMC Syst Biol. 2012 Aug 31;6(1):118. PMID: 2937810
Abstract:
ABSTRACT:
BACKGROUND: The search for new drug targets for antibiotics against Plasmodium falciparum, a major cause of human deaths, is a pressing scientific issue, as multiple resistance strains spread rapidly. Metabolic network-based analyses may help to identify those parasite's essential enzymes whose homologous counterparts in the human host cells are either absent, non-essential or relatively less essential. RESULTS:
Using the well-curated metabolic networks PlasmoNet of the parasite Plasmodium falciparum and HepatoNet1 of the human hepatocyte, the selectivity of 48 experimental antimalarial drug targets was analyzed. Applying in silico gene deletions, 24 of these drug targets were found to be perfectly selective, in that they were essential for the parasite but non-essential for the human cell. The selectivity of a subset of enzymes, that were essential in both models, was evaluated with the reduced fitness concept. It was, then, possible to quantify the reduction in functional fitness of the two networks under the progressive inhibition of the same enzymatic activity. Overall, this in silico analysis provided a selectivity ranking that was in line with numerous in vivo and in vitro observations. CONCLUSIONS:
Genome-scale models can be useful to depict and quantify the effects of enzymatic inhibitions on the impaired production of biomass components. From the perspective of a host-pathogen metabolic interaction, an estimation of the drug targets-induced consequences can be beneficial for the development of a selective anti-parasitic drug.

1017. T116: GMP [golgi] + GDP-mannose [cytosol] <=> GDP-mannose [golgi] + GMP [cytosol]
1018. T117: ATP [cytosol] + H2O [cytosol] + Peptide [cytosol] <=> Peptide [endoplasmic_reticulum] + Orthophosphate [cytosol] + ADP [cytosol]
1019. T118: ATP [cytosol] + H2O [cytosol] + Peptide [cytosol] <=> Orthophosphate [cytosol] + ADP [cytosol] + Peptide [golgi]
1020. T119: Dipeptide [cytosol] + ATP [cytosol] + H2O [cytosol] <=> Dipeptide [endoplasmic_reticulum] + Orthophosphate [cytosol] + ADP [cytosol]
1021. T12: L-Lysine [cytosol_host] <=> L-Lysine [cytosol]
1022. T120: Dipeptide [cytosol] + ATP [cytosol] + H2O [cytosol] <=> Dipeptide [golgi] + Orthophosphate [cytosol] + ADP [cytosol]
1023. T121: ATP [cytosol] + H2O [cytosol] + Tripeptide [cytosol] <=> Tripeptide [endoplasmic_reticulum] + Orthophosphate [cytosol] + ADP [cytosol]
1024. T122: ATP [cytosol] + H2O [cytosol] + Tripeptide [cytosol] <=> Tripeptide [golgi] + Orthophosphate [cytosol] + ADP [cytosol]
1025. T123: ATP [cytosol] + H2O [cytosol] + Calcium [cytosol] <=> Calcium [endoplasmic_reticulum] + Orthophosphate [cytosol] + ADP [cytosol]
1026. T124: ATP [cytosol] + H2O [cytosol] + Calcium [cytosol] <=> Calcium [golgi] + Orthophosphate [cytosol] + ADP [cytosol]
1027. T125: H+ [food_vacuole] + Calcium [food_vacuole] <=> Calcium [cytosol] + H+ [cytosol]
1028. T126: H+ [food_vacuole] + Magnesium [food_vacuole] <=> Magnesium [cytosol] + H+ [cytosol]
1029. T127: H+ [food_vacuole] + Copper [food_vacuole] <=> Copper [cytosol] + H+ [cytosol]
1030. T128: H+ [food_vacuole] + Sterol [food_vacuole] <=> H+ [cytosol] + Sterol [cytosol]
1031. T129: H+ [food_vacuole] + Fe2+ [cytosol] <=> H+ [cytosol] + Fe2+ [food_vacuole]
1032. T13: L-Aspartate [cytosol_host] <=> L-Aspartate [cytosol]
1033. T130: ATP [cytosol] + H2O [cytosol] + H+ [cytosol] <=> H+ [food_vacuole] + Orthophosphate [cytosol] + ADP [cytosol]
1034. T131: Pyrophosphate [cytosol] + H+ [cytosol] <=> H+ [food_vacuole] + 2 Orthophosphate [cytosol]
1035. T132: ATP [cytosol] + H2O [cytosol] + Calcium [cytosol] <=> Calcium [food_vacuole] + Orthophosphate [cytosol] + ADP [cytosol]
1036. T133: ATP [cytosol] + ADP [mitochondrion] <=> ATP [mitochondrion] + ADP [cytosol]
1037. T134: HO- [mitochondrion] + Orthophosphate [cytosol] <=> Orthophosphate [mitochondrion] + HO- [cytosol]
1038. T135: 2-Oxoglutarate [mitochondrion] + (S)-Malate [cytosol] <=> 2-Oxoglutarate [cytosol] + (S)-Malate [mitochondrion]
1039. T136: S-Adenosyl-L-methionine [cytosol] <=> S-Adenosyl-L-methionine [mitochondrion]
1040. T137: Orthophosphate [apicoplast] + (2R)-2-Hydroxy-3-(phosphonooxy)-propanal [cytosol] <=> (2R)-2-Hydroxy-3-(phosphonooxy)-propanal [apicoplast] + Orthophosphate [cytosol]
1041. T138: Orthophosphate [apicoplast] + Glycerone phosphate [cytosol] <=> Orthophosphate [cytosol] + Glycerone phosphate [apicoplast]
1042. T139: Orthophosphate [apicoplast] + Phosphoenolpyruvate [cytosol] <=> Phosphoenolpyruvate [apicoplast] + Orthophosphate [cytosol]
1043. T14: L-Arginine [cytosol_host] <=> L-Arginine [cytosol]
1044. T140: Glycine [cytosol] + H+ [cytosol] <=> Glycine [apicoplast] + H+ [apicoplast]
1045. T141: H+ [cytosol] + L-Alanine [cytosol] <=> H+ [apicoplast] + L-Alanine [apicoplast]
1046. T142: H+ [cytosol] + L-Lysine [cytosol] <=> H+ [apicoplast] + L-Lysine [apicoplast]
1047. T143: H+ [cytosol] + L-Aspartate [cytosol] <=> L-Aspartate [apicoplast] + H+ [apicoplast]
1048. T144: L-Arginine [cytosol] + H+ [cytosol] <=> H+ [apicoplast] + L-Arginine [apicoplast]
1049. T145: L-Glutamine [cytosol] + H+ [cytosol] <=> H+ [apicoplast] + L-Glutamine [apicoplast]
1050. T146: H+ [cytosol] + L-Serine [cytosol] <=> L-Serine [apicoplast] + H+ [apicoplast]
1051. T147: H+ [cytosol] + L-Methionine [cytosol] <=> H+ [apicoplast] + L-Methionine [apicoplast]
1052. T148: L-Tryptophan [cytosol] + H+ [cytosol] <=> H+ [apicoplast] + L-Tryptophan [apicoplast]
1053. T149: L-Phenylalanine [cytosol] + H+ [cytosol] <=> H+ [apicoplast] + L-Phenylalanine [apicoplast]
1054. T15: L-Glutamine [cytosol_host] <=> L-Glutamine [cytosol]
1055. T150: H+ [cytosol] + L-Tyrosine [cytosol] <=> H+ [apicoplast] + L-Tyrosine [apicoplast]
1056. T151: H+ [cytosol] + L-Cysteine [cytosol] <=> L-Cysteine [apicoplast] + H+ [apicoplast]
1057. T152: H+ [cytosol] + L-Leucine [cytosol] <=> H+ [apicoplast] + L-Leucine [apicoplast]
1058. T153: L-Histidine [cytosol] + H+ [cytosol] <=> H+ [apicoplast] + L-Histidine [apicoplast]
1059. T154: L-Asparagine [cytosol] + H+ [cytosol] <=> L-Asparagine [apicoplast] + H+ [apicoplast]
1060. T155: L-Valine [cytosol] + H+ [cytosol] <=> L-Valine [apicoplast] + H+ [apicoplast]
1061. T156: H+ [cytosol] + L-Threonine [cytosol] <=> H+ [apicoplast] + L-Threonine [apicoplast]
1062. T157: H+ [cytosol] + L-Isoleucine [cytosol] <=> H+ [apicoplast] + L-Isoleucine [apicoplast]
1063. T158: ATP [cytosol] + Peptide [cytosol] <=> Orthophosphate [cytosol] + Peptide [apicoplast] + ADP [cytosol]
1064. T159: ATP [cytosol] + Dipeptide [cytosol] <=> Orthophosphate [cytosol] + ADP [cytosol] + Dipeptide [apicoplast]
1065. T16: L-Glutamate [cytosol_host] <=> L-Glutamate [cytosol]
1066. T160: ATP [cytosol] + Tripeptide [cytosol] <=> Orthophosphate [cytosol] + ADP [cytosol] + Tripeptide [apicoplast]
1067. T161: Polypeptide [cytosol] + ATP [cytosol] <=> Polypeptide [apicoplast] + Orthophosphate [cytosol] + ADP [cytosol]
1068. T162: ATP [cytosol] + Calcium [cytosol] <=> Calcium [apicoplast] + Orthophosphate [cytosol] + ADP [cytosol]
1069. T163: Magnesium [cytosol] + ATP [cytosol] <=> Orthophosphate [cytosol] + ADP [cytosol] + Magnesium [apicoplast]
1070. T164: Sodium [cytosol] + ATP [cytosol] <=> Orthophosphate [cytosol] + Sodium [apicoplast] + ADP [cytosol]
1071. T165: Potassium [cytosol] + ATP [cytosol] <=> Orthophosphate [cytosol] + ADP [cytosol] + Potassium [apicoplast]
1072. T166: Copper [cytosol] + ATP [cytosol] + H2O [cytosol] <=> Copper [apicoplast] + Orthophosphate [cytosol] + ADP [cytosol]
1073. T167: Glycine [cytosol] <=> Glycine [mitochondrion]
1074. T168: L-Serine [cytosol] <=> L-Serine [mitochondrion]
1075. T169: Folate [cytosol] <=> Folate [mitochondrion]
1076. T17: L-Serine [cytosol_host] <=> L-Serine [cytosol]
1077. T170: H2O2 [mitochondrion] <=> H2O2 [cytosol]
1078. T171: H2O2 [food_vacuole] <=> H2O2 [cytosol]
1079. T172: Fe2+ [cytosol] <=> Fe2+ [apicoplast]
1080. T173: Acetyl-CoA [apicoplast] <=> Acetyl-CoA [cytosol]
1081. T174: Lipoate [cytosol] <=> Lipoate [mitochondrion]
1082. T175: 5-Aminolevulinate [mitochondrion] <=> 5-Aminolevulinate [cytosol]
1083. T176: 5-Aminolevulinate [apicoplast] <=> 5-Aminolevulinate [cytosol]
1084. T177: Coproporphyrinogen III [mitochondrion] <=> Coproporphyrinogen III [cytosol]
1085. T178: Coproporphyrinogen III [apicoplast] <=> Coproporphyrinogen III [cytosol]
1086. T179: Porphobilinogen [apicoplast] <=> Porphobilinogen [cytosol]
1087. T18: L-Methionine [cytosol_host] <=> L-Methionine [cytosol]
1088. T180: Dipeptide [food_vacuole] <=> Dipeptide [cytosol]
1089. T181: ATP [cytosol] + H2O [cytosol] + Fe-S complex [mitochondrion] <=> Orthophosphate [cytosol] + ADP [cytosol] + Fe-S complex [cytosol]
1090. T182: Fe2+ [cytosol] <=> Fe2+ [mitochondrion]
1091. T183: Protoporphyrinogen IX [apicoplast] <=> Protoporphyrinogen IX [cytosol]
1092. T184: Protoporphyrinogen IX [cytosol] <=> Protoporphyrinogen IX [mitochondrion]
1093. T185: Glutathione [cytosol] <=> Glutathione [mitochondrion]
1094. T186: ATP [cytosol] + H2O [cytosol] + Arsenite [cytosol] <=> Orthophosphate [cytosol] + ADP [cytosol] + Arsenite [cytosol_host]
1095. T187: Xenobiotic [cytosol] + ATP [cytosol] + H2O [cytosol] <=> Xenobiotic [cytosol_host] + Orthophosphate [cytosol] + ADP [cytosol]
1096. T188: Thioredoxin [cytosol] <=> Thioredoxin [nucleus]
1097. T189: Oxidized thioredoxin [cytosol] <=> Oxidized thioredoxin [nucleus]
1098. T19: L-Tryptophan [cytosol_host] <=> L-Tryptophan [cytosol]
1099. T191: NH3 [cytosol] <=> NH3 [cytosol_host]
1100. T192: D-Fructose [cytosol_host] <=> D-Fructose [cytosol]
1101. T195: Cytidine [cytosol_host] <=> Cytidine [cytosol]
1102. T196: Thymidine [cytosol_host] <=> Thymidine [cytosol]
1103. T197: Glycine [food_vacuole] <=> Glycine [cytosol]
1104. T198: L-Alanine [food_vacuole] <=> L-Alanine [cytosol]
1105. T199: L-Valine [food_vacuole] <=> L-Valine [cytosol]
1106. T20: L-Phenylalanine [cytosol_host] <=> L-Phenylalanine [cytosol]
1107. T200: L-Leucine [food_vacuole] <=> L-Leucine [cytosol]
1108. T201: L-Isoleucine [food_vacuole] <=> L-Isoleucine [cytosol]
1109. T202: L-Cysteine [food_vacuole] <=> L-Cysteine [cytosol]
1110. T203: L-Methionine [food_vacuole] <=> L-Methionine [cytosol]
1111. T204: L-Phenylalanine [food_vacuole] <=> L-Phenylalanine [cytosol]
1112. T205: L-Tyrosine [food_vacuole] <=> L-Tyrosine [cytosol]
1113. T206: L-Tryptophan [food_vacuole] <=> L-Tryptophan [cytosol]
1114. T207: L-Proline [food_vacuole] <=> L-Proline [cytosol]
1115. T208: L-Serine [food_vacuole] <=> L-Serine [cytosol]
1116. T209: L-Threonine [food_vacuole] <=> L-Threonine [cytosol]
1117. T21: L-Tyrosine [cytosol_host] <=> L-Tyrosine [cytosol]
1118. T210: L-Asparagine [food_vacuole] <=> L-Asparagine [cytosol]
1119. T211: L-Glutamine [food_vacuole] <=> L-Glutamine [cytosol]
1120. T212: L-Aspartate [food_vacuole] <=> L-Aspartate [cytosol]
1121. T213: L-Glutamate [food_vacuole] <=> L-Glutamate [cytosol]
1122. T214: L-Histidine [food_vacuole] <=> L-Histidine [cytosol]
1123. T215: L-Lysine [food_vacuole] <=> L-Lysine [cytosol]
1124. T216: L-Arginine [food_vacuole] <=> L-Arginine [cytosol]
1125. T217: Protein [cytosol_host] <=> Protein [food_vacuole]
1126. T218: Oxyhemoglobin [cytosol_host] <=> Oxyhemoglobin [food_vacuole]
1127. T219: dCTP [cytosol] <=> dCTP [nucleus]
1128. T22: L-Cysteine [cytosol_host] <=> L-Cysteine [cytosol]
1129. T220: dATP [cytosol] <=> dATP [nucleus]
1130. T221: dGTP [cytosol] <=> dGTP [nucleus]
1131. T222: dTTP [cytosol] <=> dTTP [nucleus]
1132. T223: GTP [cytosol] <=> GTP [nucleus]
1133. T224: CTP [cytosol] <=> CTP [nucleus]
1134. T225: ATP [cytosol] <=> ATP [nucleus]
1135. T226: UTP [cytosol] <=> UTP [nucleus]
1136. T227: RNA [nucleus] <=> RNA [cytosol]
1137. T228: tRNA(Tyr) [nucleus] <=> tRNA(Tyr) [cytosol]
1138. T229: tRNA(Ala) [nucleus] <=> tRNA(Ala) [cytosol]
1139. T23: L-Leucine [cytosol_host] <=> L-Leucine [cytosol]
1140. T230: tRNA(Arg) [nucleus] <=> tRNA(Arg) [cytosol]
1141. T231: tRNA(Asn) [nucleus] <=> tRNA(Asn) [cytosol]
1142. T232: tRNA(Asp) [nucleus] <=> tRNA(Asp) [cytosol]
1143. T233: tRNA(Cys) [nucleus] <=> tRNA(Cys) [cytosol]
1144. T234: tRNA(Gln) [nucleus] <=> tRNA(Gln) [cytosol]
1145. T235: tRNA(Glu) [nucleus] <=> tRNA(Glu) [cytosol]
1146. T236: tRNA(Gly) [nucleus] <=> tRNA(Gly) [cytosol]
1147. T237: tRNA(His) [nucleus] <=> tRNA(His) [cytosol]
1148. T238: tRNA(Ile) [nucleus] <=> tRNA(Ile) [cytosol]
1149. T239: tRNA(Leu) [nucleus] <=> tRNA(Leu) [cytosol]
1150. T240: tRNA(Lys) [nucleus] <=> tRNA(Lys) [cytosol]
1151. T241: tRNA(Met) [nucleus] <=> tRNA(Met) [cytosol]
1152. T242: tRNA(Phe) [nucleus] <=> tRNA(Phe) [cytosol]
1153. T243: tRNA(Pro) [nucleus] <=> tRNA(Pro) [cytosol]
1154. T244: tRNA(Ser) [nucleus] <=> tRNA(Ser) [cytosol]
1155. T245: tRNA(Thr) [nucleus] <=> tRNA(Thr) [cytosol]
1156. T246: tRNA(Trp) [nucleus] <=> tRNA(Trp) [cytosol]
1157. T247: tRNA(Val) [nucleus] <=> tRNA(Val) [cytosol]
1158. T248: Dolichyl phosphate D-mannose [cytosol] <=> Dolichyl phosphate D-mannose [endoplasmic_reticulum]
1159. T249: Cholesterol [cytosol] <=> Cholesterol [apicoplast]
1160. T25: L-Histidine [cytosol_host] <=> L-Histidine [cytosol]
1161. T250: dCTP [cytosol] <=> dCTP [mitochondrion]
1162. T251: dATP [cytosol] <=> dATP [mitochondrion]
1163. T252: dGTP [cytosol] <=> dGTP [mitochondrion]
1164. T253: dTTP [cytosol] <=> dTTP [mitochondrion]
1165. T254: CTP [cytosol] <=> CTP [mitochondrion]
1166. T255: ATP [cytosol] <=> ATP [mitochondrion]
1167. T256: GTP [cytosol] <=> GTP [mitochondrion]
1168. T257: UTP [cytosol] <=> UTP [mitochondrion]
1169. T258: dCTP [cytosol] <=> dCTP [apicoplast]
1170. T259: dATP [cytosol] <=> dATP [apicoplast]
1171. T260: dGTP [cytosol] <=> dGTP [apicoplast]
1172. T261: dTTP [cytosol] <=> dTTP [apicoplast]
1173. T262: CTP [cytosol] <=> CTP [apicoplast]
1174. T263: ATP [cytosol] <=> ATP [apicoplast]
1175. T264: GTP [cytosol] <=> GTP [apicoplast]
1176. T265: UTP [cytosol] <=> UTP [apicoplast]
1177. T266: L-Alanine [cytosol] <=> L-Alanine [mitochondrion]
1178. T267: L-Valine [cytosol] <=> L-Valine [mitochondrion]
1179. T268: L-Leucine [cytosol] <=> L-Leucine [mitochondrion]
1180. T269: L-Isoleucine [cytosol] <=> L-Isoleucine [mitochondrion]
1181. T27: L-Asparagine [cytosol_host] <=> L-Asparagine [cytosol]
1182. T270: L-Cysteine [cytosol] <=> L-Cysteine [mitochondrion]
1183. T271: L-Methionine [cytosol] <=> L-Methionine [mitochondrion]
1184. T272: L-Phenylalanine [cytosol] <=> L-Phenylalanine [mitochondrion]
1185. T273: L-Tyrosine [cytosol] <=> L-Tyrosine [mitochondrion]
1186. T274: L-Tryptophan [cytosol] <=> L-Tryptophan [mitochondrion]
1187. T275: L-Proline [cytosol] <=> L-Proline [mitochondrion]
1188. T276: L-Threonine [cytosol] <=> L-Threonine [mitochondrion]
1189. T277: L-Asparagine [cytosol] <=> L-Asparagine [mitochondrion]
1190. T278: L-Glutamine [cytosol] <=> L-Glutamine [mitochondrion]
1191. T279: L-Aspartate [cytosol] <=> L-Aspartate [mitochondrion]
1192. T28: L-Valine [cytosol_host] <=> L-Valine [cytosol]
1193. T280: L-Glutamate [cytosol] <=> L-Glutamate [mitochondrion]
1194. T281: L-Histidine [cytosol] <=> L-Histidine [mitochondrion]
1195. T282: L-Lysine [cytosol] <=> L-Lysine [mitochondrion]
1196. T283: L-Arginine [cytosol] <=> L-Arginine [mitochondrion]
1197. T284: L-Proline [cytosol] <=> L-Proline [apicoplast]
1198. T285: L-Glutamate [cytosol] <=> L-Glutamate [apicoplast]
1199. T286: tRNA(Tyr) [cytosol] <=> tRNA(Tyr) [mitochondrion]
1200. T287: tRNA(Ala) [cytosol] <=> tRNA(Ala) [mitochondrion]
1201. T288: tRNA(Arg) [cytosol] <=> tRNA(Arg) [mitochondrion]
1202. T289: tRNA(Asn) [cytosol] <=> tRNA(Asn) [mitochondrion]
1203. T29: L-Threonine [cytosol_host] <=> L-Threonine [cytosol]
1204. T290: tRNA(Asp) [cytosol] <=> tRNA(Asp) [mitochondrion]
1205. T291: tRNA(Cys) [cytosol] <=> tRNA(Cys) [mitochondrion]
1206. T292: tRNA(Gln) [cytosol] <=> tRNA(Gln) [mitochondrion]
1207. T293: tRNA(Glu) [cytosol] <=> tRNA(Glu) [mitochondrion]
1208. T294: tRNA(Gly) [cytosol] <=> tRNA(Gly) [mitochondrion]
1209. T295: tRNA(His) [cytosol] <=> tRNA(His) [mitochondrion]
1210. T296: tRNA(Ile) [cytosol] <=> tRNA(Ile) [mitochondrion]
1211. T297: tRNA(Leu) [cytosol] <=> tRNA(Leu) [mitochondrion]
1212. T298: tRNA(Lys) [cytosol] <=> tRNA(Lys) [mitochondrion]
1213. T299: tRNA(Met) [cytosol] <=> tRNA(Met) [mitochondrion]
1214. T300: tRNA(Phe) [cytosol] <=> tRNA(Phe) [mitochondrion]
1215. T301: tRNA(Pro) [cytosol] <=> tRNA(Pro) [mitochondrion]
1216. T302: tRNA(Ser) [cytosol] <=> tRNA(Ser) [mitochondrion]
1217. T303: tRNA(Thr) [cytosol] <=> tRNA(Thr) [mitochondrion]
1218. T304: tRNA(Trp) [cytosol] <=> tRNA(Trp) [mitochondrion]
1219. T305: tRNA(Val) [cytosol] <=> tRNA(Val) [mitochondrion]
1220. T306: tRNA(Tyr) [cytosol] <=> tRNA(Tyr) [apicoplast]
1221. T307: tRNA(Ala) [cytosol] <=> tRNA(Ala) [apicoplast]
1222. T308: tRNA(Arg) [cytosol] <=> tRNA(Arg) [apicoplast]
1223. T309: tRNA(Asn) [cytosol] <=> tRNA(Asn) [apicoplast]
1224. T310: tRNA(Asp) [cytosol] <=> tRNA(Asp) [apicoplast]
1225. T311: tRNA(Cys) [cytosol] <=> tRNA(Cys) [apicoplast]
1226. T312: tRNA(Gln) [cytosol] <=> tRNA(Gln) [apicoplast]
1227. T313: tRNA(Glu) [cytosol] <=> tRNA(Glu) [apicoplast]
1228. T314: tRNA(Gly) [cytosol] <=> tRNA(Gly) [apicoplast]
1229. T315: tRNA(His) [cytosol] <=> tRNA(His) [apicoplast]
1230. T316: tRNA(Ile) [cytosol] <=> tRNA(Ile) [apicoplast]
1231. T317: tRNA(Leu) [cytosol] <=> tRNA(Leu) [apicoplast]
1232. T318: tRNA(Lys) [cytosol] <=> tRNA(Lys) [apicoplast]
1233. T319: tRNA(Met) [cytosol] <=> tRNA(Met) [apicoplast]
1234. T320: tRNA(Phe) [cytosol] <=> tRNA(Phe) [apicoplast]
1235. T321: tRNA(Pro) [cytosol] <=> tRNA(Pro) [apicoplast]
1236. T322: tRNA(Ser) [cytosol] <=> tRNA(Ser) [apicoplast]
1237. T323: tRNA(Thr) [cytosol] <=> tRNA(Thr) [apicoplast]
1238. T324: tRNA(Trp) [cytosol] <=> tRNA(Trp) [apicoplast]
1239. T325: tRNA(Val) [cytosol] <=> tRNA(Val) [apicoplast]
1240. T326: 3-Dehydrosphinganine [apicoplast] <=> 3-Dehydrosphinganine [cytosol]
1241. T327: Dephospho-CoA [cytosol] <=> Dephospho-CoA [apicoplast]
1242. T328: CoA [apicoplast] <=> CoA [cytosol]
1243. T329: CoA [cytosol] <=> CoA [mitochondrion]
1244. T330: 1-Deoxy-D-xylulose 5-phosphate [apicoplast] <=> 1-Deoxy-D-xylulose 5-phosphate [cytosol]
1245. T331: 4-Hydroxybenzoate [cytosol] <=> 4-Hydroxybenzoate [mitochondrion]
1246. T332: Isopentenyl diphosphate [apicoplast] <=> Isopentenyl diphosphate [cytosol]
1247. T333: L-Aspartate [mitochondrion] + L-Glutamate [cytosol] <=> L-Glutamate [mitochondrion] + L-Aspartate [cytosol]
1248. T334: (S)-Dihydroorotate [cytosol] <=> (S)-Dihydroorotate [mitochondrion]
1249. T335: Orotate [mitochondrion] <=> Orotate [cytosol]
1250. T336: Isopentenyl diphosphate [cytosol] <=> Isopentenyl diphosphate [mitochondrion]
1251. T337: Dimethylallyl diphosphate [apicoplast] <=> Dimethylallyl diphosphate [cytosol]
1252. T338: Dimethylallyl diphosphate [cytosol] <=> Dimethylallyl diphosphate [mitochondrion]
1253. T339: G00145_c <=> G00145_er
1254. T34: L-Isoleucine [cytosol_host] <=> L-Isoleucine [cytosol]
1255. T340: Phosphatidylethanolamine [cytosol] <=> Phosphatidylethanolamine [endoplasmic_reticulum]
1256. T341: D-Fructose 6-phosphate [cytosol] <=> D-Fructose 6-phosphate [apicoplast]
1257. T342: D-Glucosamine 6-phosphate [apicoplast] <=> D-Glucosamine 6-phosphate [cytosol]
1258. T343: Selenite [cytosol_host] <=> Selenite [cytosol]
1259. T344: Sulfite [cytosol] <=> Sulfite [mitochondrion]
1260. T345: Sulfite [cytosol] <=> Sulfite [apicoplast]
1261. T346: Sulfite [cytosol_host] <=> Sulfite [cytosol]
1262. T347: Protein [cytosol] <=> Protein [endoplasmic_reticulum]
1263. T348: Pyruvate [cytosol] <=> Pyruvate [mitochondrion]
1264. T349: Pyruvate [cytosol] <=> Pyruvate [apicoplast]
1265. T350: NAD+ [cytosol] <=> NAD+ [mitochondrion]
1266. T351: NAD+ [cytosol] <=> NAD+ [apicoplast]
1267. T352: S-Adenosyl-L-methionine [cytosol] <=> S-Adenosyl-L-methionine [apicoplast]
1268. T353: S-Adenosyl-L-homocysteine [mitochondrion] <=> S-Adenosyl-L-homocysteine [cytosol]
1269. T354: S-Adenosyl-L-homocysteine [apicoplast] <=> S-Adenosyl-L-homocysteine [cytosol]
1270. T355: S-Adenosyl-L-homocysteine [endoplasmic_reticulum] <=> S-Adenosyl-L-homocysteine [cytosol]
1271. T356: S-Adenosyl-L-homocysteine [food_vacuole] <=> S-Adenosyl-L-homocysteine [cytosol]
1272. T357: S-Adenosyl-L-homocysteine [nucleus] <=> S-Adenosyl-L-homocysteine [cytosol]
1273. T358: S-Adenosyl-L-homocysteine [golgi] <=> S-Adenosyl-L-homocysteine [cytosol]
1274. T359: Geranylgeranyl diphosphate [mitochondrion] <=> Geranylgeranyl diphosphate [cytosol]
1275. T360: C16636_n <=> C16636_c
1276. T361: Hexadecanoic acid [apicoplast] <=> Hexadecanoic acid [cytosol]
1277. T362: (9Z)-Hexadecenoic acid [apicoplast] <=> (9Z)-Hexadecenoic acid [cytosol]
1278. T363: Octadecanoic acid [apicoplast] <=> Octadecanoic acid [cytosol]
1279. T364: (9Z)-Octadecenoic acid [apicoplast] <=> (9Z)-Octadecenoic acid [cytosol]
1280. T365: Linoleate [apicoplast] <=> Linoleate [cytosol]
1281. T366: mRNA_n [nucleus] <=> mRNA_n [cytosol]
1282. T367: Phosphatidate [apicoplast] <=> Phosphatidate [cytosol]
1283. T368: NADP+ [cytosol] <=> NADP+ [apicoplast]
1284. T369: NADP+ [cytosol] <=> NADP+ [mitochondrion]
1285. T370: FAD [cytosol] <=> FAD [mitochondrion]
1286. T371: Oxidized ferredoxin [cytosol] <=> Oxidized ferredoxin [apicoplast]
1287. T372: Geranylgeranyl diphosphate [cytosol] <=> Geranylgeranyl diphosphate [mitochondrion]
1288. T373: CMP [cytosol] <=> CMP [mitochondrion]
1289. T374: CMP [cytosol] <=> CMP [apicoplast]
1290. T375: CMP [cytosol] <=> CMP [nucleus]
1291. T376: GMP [cytosol] <=> GMP [mitochondrion]
1292. T377: GMP [cytosol] <=> GMP [apicoplast]
1293. T378: GMP [cytosol] <=> GMP [nucleus]
1294. T379: AMP [cytosol] <=> AMP [mitochondrion]
1295. T380: AMP [cytosol] <=> AMP [apicoplast]
1296. T381: AMP [cytosol] <=> AMP [nucleus]
1297. T382: UMP [cytosol] <=> UMP [mitochondrion]
1298. T383: UMP [cytosol] <=> UMP [apicoplast]
1299. T384: UMP [cytosol] <=> UMP [nucleus]
1300. T385: ADP [cytosol] <=> ADP [mitochondrion]
1301. T386: ADP [cytosol] <=> ADP [apicoplast]
1302. T387: ADP [cytosol] <=> ADP [nucleus]
1303. T388: GDP [cytosol] <=> GDP [mitochondrion]
1304. T389: GDP [cytosol] <=> GDP [apicoplast]
1305. T390: GDP [cytosol] <=> GDP [nucleus]
1306. T391: CDP [cytosol] <=> CDP [mitochondrion]
1307. T392: CDP [cytosol] <=> CDP [apicoplast]
1308. T393: CDP [cytosol] <=> CDP [nucleus]
1309. T394: UDP [cytosol] <=> UDP [mitochondrion]
1310. T395: UDP [cytosol] <=> UDP [apicoplast]
1311. T396: UDP [cytosol] <=> UDP [nucleus]
1312. T397: 3',5'-Cyclic AMP [cytosol] <=> 3',5'-Cyclic AMP [mitochondrion]
1313. T398: 3',5'-Cyclic AMP [cytosol] <=> 3',5'-Cyclic AMP [apicoplast]
1314. T399: 3',5'-Cyclic AMP [cytosol] <=> 3',5'-Cyclic AMP [nucleus]
1315. T400: NADPH [cytosol] <=> NADPH [mitochondrion]
1316. T401: NADPH [cytosol] <=> NADPH [apicoplast]
1317. T402: NH3 [apicoplast] <=> NH3 [cytosol]
1318. T403: NH3 [mitochondrion] <=> NH3 [cytosol]
1319. T404: Dolichyl phosphate [endoplasmic_reticulum] <=> Dolichyl phosphate [cytosol]
1320. T405: L-Ornithine [cytosol_host] <=> L-Ornithine [cytosol]
1321. T406: Ferriprotoporphyrin_IX [food_vacuole] <=> Ferriprotoporphyrin_IX [cytosol]
1322. T407: Oxaloacetate [cytosol] <=> Oxaloacetate [mitochondrion]
1323. T408: Acetyl-CoA [cytosol] <=> Acetyl-CoA [mitochondrion]
1324. T5: Adenosine [cytosol_host] <=> Adenosine [cytosol]
1325. T54: Pyruvate [cytosol_host] + H+ [cytosol_host] <=> H+ [cytosol] + Pyruvate [cytosol]
1326. T55: H+ [cytosol_host] + (S)-Lactate [cytosol_host] <=> (S)-Lactate [cytosol] + H+ [cytosol]
1327. T56: (R)-Lactate [cytosol_host] + H+ [cytosol_host] <=> H+ [cytosol] + (R)-Lactate [cytosol]
1328. T57: Choline [cytosol_host] <=> Choline [cytosol]
1329. T58: Folate [cytosol_host] <=> Folate [cytosol]
1330. T59: H+ [cytosol_host] + Sodium [cytosol] <=> Sodium [cytosol_host] + H+ [cytosol]
1331. T6: Hypoxanthine [cytosol_host] <=> Hypoxanthine [cytosol]
1332. T60: H+ [cytosol_host] + Calcium [cytosol] <=> Calcium [cytosol_host] + H+ [cytosol]
1333. T61: ATP [cytosol] + ADP [cytosol_host] <=> ADP [cytosol] + ATP [cytosol_host]
1334. T62: H+ [cytosol_host] + Pantothenate [cytosol_host] <=> Pantothenate [cytosol] + H+ [cytosol]
1335. T63: ATP [cytosol] + H2O [cytosol] + H+ [cytosol] <=> H+ [cytosol_host] + Orthophosphate [cytosol] + ADP [cytosol]
1336. T64: Pyrophosphate [cytosol] + H+ [cytosol] <=> H+ [cytosol_host] + 2 Orthophosphate [cytosol]
1337. T65: ATP [cytosol] + Calcium [cytosol] <=> Calcium [cytosol_host] + Orthophosphate [cytosol] + ADP [cytosol]
1338. T66: ATP [cytosol] + Magnesium [cytosol_host] <=> Magnesium [cytosol] + Orthophosphate [cytosol] + ADP [cytosol]
1339. T67: R-S-Glutathione [cytosol] + ATP [cytosol] <=> R-S-Glutathione [cytosol_host] + Orthophosphate [cytosol] + ADP [cytosol]
1340. T68: Potassium [cytosol_host] <=> Potassium [cytosol]
1341. T69: Glycerol [cytosol_host] <=> Glycerol [cytosol]
1342. T7: Inosine [cytosol_host] <=> Inosine [cytosol]
1343. T70: Sulfate [cytosol_host] <=> Sulfate [cytosol]
1344. T71: Zinc [cytosol_host] <=> Zinc [cytosol]
1345. T72: Fe2+ [cytosol_host] <=> Fe2+ [cytosol]
1346. T73: Biopterin [cytosol_host] <=> Biopterin [cytosol]
1347. T74: HCO3- [cytosol] + Cl- [cytosol_host] <=> HCO3- [cytosol_host] + Cl- [cytosol]
1348. T75: Orthophosphate [cytosol_host] + Sodium [cytosol_host] <=> Sodium [cytosol] + Orthophosphate [cytosol]
1349. T76: H+ [cytosol] + Formate [cytosol] <=> H+ [cytosol_host] + Formate [cytosol_host]
1350. T77: ATP [cytosol] + Phosphatidylethanolamine [cytosol_host] <=> Phosphatidylethanolamine [cytosol] + Orthophosphate [cytosol] + ADP [cytosol]
1351. T78: ATP [cytosol] + Phosphatidylserine [cytosol_host] <=> Phosphatidylserine [cytosol] + Orthophosphate [cytosol] + ADP [cytosol]
1352. T79: ATP [cytosol] + Phosphatidylcholine [cytosol_host] <=> Orthophosphate [cytosol] + ADP [cytosol] + Phosphatidylcholine [cytosol]
1353. T8: Xanthine [cytosol_host] <=> Xanthine [cytosol]
1354. T80: ATP [cytosol] + Copper [cytosol] + H2O [cytosol] <=> Copper [cytosol_host] + Orthophosphate [cytosol] + ADP [cytosol]
1355. T81: Copper [cytosol_host] <=> Copper [cytosol]
1356. T82: Glycine [cytosol_host] <=> Glycine [cytosol]
1357. T83: L-Proline [cytosol_host] <=> L-Proline [cytosol]
1358. T84: Putrescine [cytosol_host] <=> Putrescine [cytosol]
1359. T85: Spermidine [cytosol_host] <=> Spermidine [cytosol]
1360. T86: L-Homocysteine [cytosol] <=> L-Homocysteine [cytosol_host]
1361. T87: 4-Aminobenzoate [cytosol_host] <=> 4-Aminobenzoate [cytosol]
1362. T88: Nicotinate [cytosol_host] <=> Nicotinate [cytosol]
1363. T89: Nicotinamide [cytosol_host] <=> Nicotinamide [cytosol]
1364. T9: Guanine [cytosol_host] <=> Guanine [cytosol]
1365. T90: Riboflavin [cytosol_host] <=> Riboflavin [cytosol]
1366. T91: 4-Amino-5-hydroxymethyl-2-methylpyrimidine [cytosol_host] <=> 4-Amino-5-hydroxymethyl-2-methylpyrimidine [cytosol]
1367. T92: Thiamin [cytosol_host] <=> Thiamin [cytosol]
1368. T93: Lipoate [cytosol_host] <=> Lipoate [cytosol]
1369. T94: ATP [cytosol] + H2O [cytosol] + Glutathione disulfide [cytosol] <=> Glutathione disulfide [cytosol_host] + Orthophosphate [cytosol] + ADP [cytosol]
1370. T95: ATP [cytosol] + H2O [cytosol] + Nitrate [cytosol_host] <=> Orthophosphate [cytosol] + ADP [cytosol] + Nitrate [cytosol]
1371. T96: Nitrite [cytosol_host] <=> Nitrite [cytosol]
1372. T97: Cholesterol [cytosol_host] <=> Cholesterol [cytosol]
1373. T98: Sterol [cytosol_host] <=> Sterol [cytosol]
1374. T99: 1,2-Diacyl-sn-glycerol [cytosol_host] <=> 1,2-Diacyl-sn-glycerol [cytosol]
1375. TS001: Adenine [cytosol] <=> Adenine [cytosol_host]
1376. TS002: 2-Oxoglutarate [cytosol] <=> 2-Oxoglutarate [cytosol_host]
1377. TS003: Biotin [cytosol] <=> Biotin [cytosol_host]
1378. TS004: L-Citrulline [cytosol] <=> L-Citrulline [cytosol_host]
1379. TS005: D-Gluconic acid [cytosol] <=> D-Gluconic acid [cytosol_host]
1380. TS006: D-Ribose 5-phosphate [cytosol] <=> D-Ribose 5-phosphate [cytosol_host]
1381. TS007: D-Ribulose 5-phosphate [cytosol] <=> D-Ribulose 5-phosphate [cytosol_host]
1382. TS008: Deoxyuridine [cytosol] <=> Deoxyuridine [cytosol_host]
1383. TS009: Glycerone phosphate [cytosol] <=> Glycerone phosphate [cytosol_host]
1384. TS010: (S)-Dihydroorotate [cytosol] <=> (S)-Dihydroorotate [cytosol_host]
1385. TS011: D-Erythrose 4-phosphate [cytosol] <=> D-Erythrose 4-phosphate [cytosol_host]
1386. TS012: Fumarate [cytosol] <=> Fumarate [cytosol_host]
1387. TS013: sn-Glycerol 3-phosphate [cytosol] <=> sn-Glycerol 3-phosphate [cytosol_host]
1388. TS014: (S)-Malate [cytosol] <=> sn-Glycerol 3-phosphate [cytosol_host]
1389. TS015: 1-Phosphatidyl-D-myo-inositol [cytosol] <=> 1-Phosphatidyl-D-myo-inositol [cytosol_host]
1390. TS016: Pyridoxine [cytosol] <=> Pyridoxine [cytosol_host]
1391. TS017: Uracil [cytosol] <=> Uracil [cytosol_host]
1392. TS018: Acyl-carrier protein [cytosol] <=> Acyl-carrier protein [cytosol_host]
1393. TS019: Pyridoxine phosphate [cytosol] <=> Pyridoxine phosphate [cytosol_host]
1394. TS020: Uracil [cytosol] <=> Uracil [cytosol_host]